AMP biosynthesis via salvage pathway in Petrotoga mobilis (strain DSM 10674 / SJ95)

Class: Purine metabolism

Sub-pathway: AMP from ADP
Step 1 of 1: Adenylate kinase, gene adk (Pmob_0769), UniProt A9BFZ7, EC 2.7.4.3
  AMP + ATP = 2 ADP [RHEA:12973]
  Location: Cytoplasm
  Function: Catalyzes the reversible transfer of the terminal phosphate group between ATP and AMP. Plays an important role in cellular energy homeostasis and in adenine nucleotide metabolism.
  Evidence for the pathway: by sequence model

Sub-pathway: AMP from adenine
Step 1 of 1: Adenine phosphoribosyltransferase, gene apt (Pmob_1065), UniProt A9BG28, EC 2.4.2.7
  AMP + diphosphate = 5-phospho-alpha-D-ribose 1-diphosphate + adenine [RHEA:16609]
  Location: Cytoplasm
  Evidence for the pathway: by sequence model
